Pathway figure: Tor pathway in the model fungi Saccharomyces cerevisiae and Schizosaccharomyces pombe
Paper: Conservation, duplication, and loss of the Tor signaling pathway in the fungal kingdom. Cecelia A Shertz, et al. BMC Genomics. 2010;11:510-510. PMC2997006, F1
Candidate Homo sapiens genes, from OCR of the figure and alias matching: TSC1, TSC2, RHEB

Caption: The Tor pathway in the model fungi Saccharomyces cerevisiae and Schizosaccharomyces pombe. The Tor pathway components investigated in this study in S. cerevisiae (A) and S. pombe (B) are included in this figure. Functional homologs between the two species are indicated in the same shape and color. Sch9, Ypk1, and Gad8 are AGC kinases that are Tor- and PDK-regulated.
